EC 7.1.1.9: cytochrome-c oxidase (BRENDA) (part 6 of 16)

Activators (+):
- after administering NaN3, chronic treatment with ladostigil prevents the decrease in choline acetyltransferase in the diagonal band, the compensatory increase in synaptic plasticity and transferrin receptors and the memory deficits without restoring COx activity; Rattus norvegicus [Luques 2007]
- arachidonic acid, cholic acid and CHAPS have no effect on the activity of wild-type CcO; Cereibacter sphaeroides [Qin 2007]
- chronic high-frequency stimulation of the subthalamic nucleus increases COI mRNA expression, suggesting global activation of globus pallidus internalis neurons; Macaca fascicularis [Meissner 2007]
- decreasing pH from 8.0 to 6.4 is accompanied by a 5fold increase of cytochrome oxidase activity; Bos taurus [Vygodina 2007]
- haloperidol, clozapine, olanzapine, or aripiprazole do not alter COX; Rattus norvegicus [Streck 2007]
- ischemic preconditioning administered before prolonged ischemia-reperfusion induces a 1.9fold increase in coimmunoprecipitation of cytochrome oxidase subunit IV, with anti-PKC-epsilon antisera and a 2fold enhancement of cytochrome-c oxidase activity. Intact mitochondria show virtually no cytochrome-c oxidase activity, unless they are permeablized with n-dodecyl-beta,D-maltoside; Rattus norvegicus [Guo 2007]
- mechanism of antibody-induced stimulation of COX electron transfer activity. Subunit III is conformationally linked to the redox centers in subunit I of the enzyme. Antibody binding to subunit III perturbs the interaction of subunit III with subunit I to cause an increase in electrin transfer rate; Bos taurus [Jeannine Lincoln 2003]
- no activation with Tween 20, Triton X-100 or phosphatidylcholin; Nitrosomonas europaea [Yamazaki 1988]
- no activation with phospholipids; Thermus thermophilus [Fee 1986]
- overexpression of Hap4p, the catalytic subunit of the CCAAT binding transcriptional activator Hap2/3/4/5p complex, suppresses the respiratory defect of yeast shy1 mutants by increasing the expression of nuclear-encoded COX subunits that interact with the mitochondrially encoded Cox1p; Saccharomyces cerevisiae [Fontanesi 2008]
- overexpression of subunit Vb increases COX activity and decreases reactive oxygen species production in wild-type HeLa-20 cells, along with some increase in tolerance to hyperoxia; Homo sapiens [Campian 2007]
- overexpression of the NF-YA/B/C transcription complex in SURF1-deficient fibroblasts from an Leighs syndrome patient efficiently rescues their COX deficiency; Homo sapiens [Fontanesi 2008]
- protein kinase C epsilon activates under hypoxic conditions. CytCOx activity is increased by 5fold after hypoxia. Under normoxic conditions, in whole lenses, there is only a weak interaction between protein kinase C epsilon and CytCOx; Mus musculus [Barnett 2008]
- segments of human skeletal muscle fibers harboring two pathogenic mitochondrial DNA mutations retain normal COX activity by maintaining a minimum amount of wild-type mitochondrial DNA; Homo sapiens [Durham 2007]
- synthetic models of the active site of cytochrome c oxidase [(LN4-OH)CuI-FeII(TMP)]+ and [(LN3-OH)CuI-FeII(TMP)]+; synthetic construct [Liu 2007]
- tridentate cross-linked histidine-phenol Cu(II) ether and ester complexes as chemical analogs of the active site; Bos taurus [White 2007]
- (3Z)-3-[(4-hydroxy-3,5-dimethoxyphenyl)methylidene]-1-[3-[(5-hydroxy-4-oxo-2-phenyl-4H-1-benzopyran-7-yl)oxy]propyl]-1,3-dihydro-2H-indol-2-one (compound developed for clipping cyanide from the enzyme and restoring its normal function. The binding constant with CN- is 230000 per M and its ED50 for restoring the cyanide bound CcOX activity in 10 min is 16 microM. The compound interacts with CN- over the pH range 5-10); Bos taurus [Kaur 2019]
- (4Z,7Z,10Z,13Z,16Z,19Z)-docosa-4,7,10,13,16,19-hexaenoate; Cereibacter sphaeroides [Hiser 2013]
- 3-Amino-1,2,4-triazole; Arabidopsis thaliana [Attallah 2007]
- ADP; Rattus norvegicus, Bos taurus [Ramzan 2010]
- arachidonic acid; Cereibacter sphaeroides [Hiser 2013]
- asolectin; Bacillus subtilis [De Vrij 1983]
- asolectin (20-30% more activity in the presence of asolectin); Rattus norvegicus [Höchli 1978]
- Caffeine (increases Cox7c mRNA expression in PC-12 cells. This occurrs at the level of transcription and is mediated by a segment of the Cox7c promoter); Rattus norvegicus [Jones 2008]
- Caffeine (increases Cox7c mRNA expression in the male striatum. Cox7c is up-regulated in the striatum of male but not female mice after receiving a single dose of caffeine. Cox1 and Cox4 are also stimulated by caffeine in a male-specific fashion. A2AR-specific agonist 2-[p-(2-carboxyethyl)phenethylamino]-5'-N-ethylcarboxamidoadenosine counteracts the elevation of Cox expression and activity by caffeine); Mus musculus [Jones 2008]
- cardiolipin; Nitrobacter winogradskyi, Nitrosomonas europaea [Ludwig 1987, Yamazaki 1988, Yamazaki 1985]
- cardiolipin (activation if horse heart or Candida krusei cytchrome c are used as electron donors); Nitrosomonas europaea [Yamazaki 1988]
- cardiolipin (approx. 10fold stimulation); Nitrosomonas europaea [Numata 1989]
- cardiolipin (stimulation of reaction with horse ferrocytochrome c, reactivity with cytochrome c550 is not affected); Nitrobacter winogradskyi [Yamanaka 1988]
- cardiolipin (stimulation with non-physiological electron donors); Bacteria [Ludwig 1987]
- Cox17p (Cox17p specifically binds Cu(I) at a molar copper content of 3.3 under redzuced conditions and significantly activates the mitochondrial. The Cu-Cox17p complex is maintained between pH values from 5.0 to 7.7. Cu is completely released from Cox17p at pH 8.0. The stringent selectivity of Cox17p for cipper is required for enzyme activation); Rattus norvegicus [Kako 2004]
- Cox17p (activation may not be essential to the progress of embryogenesis before gastrulation); Mus musculus [Takahashi 2002]
- Insulin (insulin treatment at early stage of diabetes (1-week diabetic animals) results in hyper-stimulation, but it is ineffective in restoring the activity in 1-month diabetic animals); Rattus norvegicus [Katyare 2008]
- n-octylglucoside (0.05%, 6fold stimulation); Trichormus variabilis [Wastyn 1988]
- n-octylglucoside (0.1%, 2.7fold stimulation); Synechococcus elongatus PCC 7942 = FACHB-805 [Peschek 1989]
- NO (geminates recombination in mitochondrial CcO. Can accommodate only one NO molecule in its active site); Bos taurus [Pilet 2007]
- NO (is able to bind two NO molecules in its active site. NO is expected to have only a marginal regulatory role at the level of CcO aa); Paracoccus denitrificans [Pilet 2007]
- phosphatidylcholine (2.7fold activation of horse heart cytochrome c mediated reaction, 3fold activation of Candida krusei cytchrome c mediated reaction); Nitrosomonas europaea [Yamazaki 1988]
- phosphatidylcholine (3fold activation); Ipomoea batatas [Maeshima 1978]
- phosphatidylethanolamine (more than 3fold activation); Ipomoea batatas [Maeshima 1978]
- phosphatidylinositol (2.1fold activation of horse heart cytochrome c mediated reaction, 2.4fold activation of Candida krusei cytchrome c mediated reaction); Nitrosomonas europaea [Yamazaki 1988]
- phosphatidylserine (7.2fold activation of horse heart cytochrome c mediated reaction, 4.7fold activation of Candida krusei cytchrome c mediated reaction); Nitrosomonas europaea [Yamazaki 1988]
- Phospholipid (100% stimulation); Rattus norvegicus [Rascati 1979]
- Phospholipid (10fold activation); Bacillus sp. PS3 [Sone 1982]
- Phospholipid (activation); Thermus thermophilus, Bacillus subtilis, Ipomoea batatas [Hon-nami 1984, De Vrij 1983, Maeshima 1978]
- phytanic acid; Cereibacter sphaeroides [Hiser 2013]
- poly-L-lysine (strong activation of Nitrosomonas europaea cytochrome c oxidation); Nitrosomonas europaea [Yamazaki 1988]
- pyrroloquinoline quinone (PQQ); Mus musculus [Chowanadisai 2010]
- salicylic acid (produces a slight and transient increase in transcript levels of COX19); Arabidopsis thaliana [Attallah 2007]
- SCH58261 (A2AR antagonist, which stimulates Cox expression and activity); Mus musculus [Jones 2008]
- siRNA (knockdown of Cox7c expression in PC-12 cells blunts Cox activity, which is counteracted by caffeine treatment); Rattus norvegicus [Jones 2008]
- sodium cholate (0.5%, activation if horse heart or Candida krusei cytchrome c are used as electron donors); Nitrosomonas europaea [Yamazaki 1988]
- sodium nitroprusside (produces a several fold increase in COX19 expression after 4 h of treatment, but transcript levels return to normal values after higher incubation times); Arabidopsis thaliana [Attallah 2007]
- sodiumdodecylsulfate (0.01%, strong activation if horse heart or Candida krusei cytchrome c are used as electron donors); Nitrosomonas europaea [Yamazaki 1988]
- Surf1 (biogenesis of mitochondrial cytochrome c oxidase relies on a large number of assembly factors, among them the transmembrane protein Surf1); Homo sapiens [Bundschuh 2009]
- trans-[RuCl2(3,4-pyridinedicarboxylic acid)4]Cl (increases COX activity in hippocampus, striatum and cerebral cortex); Rattus norvegicus [Victor 2007]
- trans-[RuCl2(3,5-pyridinedicarboxylic acid)4] (increases COX activity in hippocampus, striatum, cerebral cortex and kidney); Rattus norvegicus [Victor 2007]
- Triton X-100 (0.5%, 10% activation); Thermus thermophilus [Hon-nami 1984]
- Tween 80; Bacillus subtilis, Rattus norvegicus [De Vrij 1986, Lee 1995]
- Tween 80 (0.5%, 533% stimulation); Rattus norvegicus [Rascati 1979]
- Tween 80 (1% slight stimulation); Bos taurus [Lee 1995]
- Tween 80 (3.5%, 1.8fold stimulation); Synechococcus elongatus PCC 7942 = FACHB-805 [Peschek 1989]
- Tween-20; Bos taurus [Ramzan 2010]
- Tween-20 (the CcO activity of rat liver and heart mitochondria in the presence of 5 mM ADP increases with increasing Tween-20 concentrations. With rat liver mitochondria almost no CcO activity is found in the absence of Tween-20 in contrast to heart mitochondria, where about 50% of maximal activity is measured. Maximal activity rates are measured between 0.5% and 2% (v/v) Tween-20); Rattus norvegicus [Ramzan 2010]

Inhibitors (-):
- 15 min of global ischemia leads to the inhibition of COXI synthesis to 56% of control. After 1, 3 and 24 hours of reperfusion, COXI synthesis is inhibited to 46, 50 and 72% of control, respectively. Extent COXIII and COXII/ATPase6 synthesis inhibition is comparable to the extent of COXI synthesis inhibition. No significant changes in COXI mRNA and in both COXI and COXII protein level after ischemia, thus ischemia-reperfusion affects directly mitochondrial translation machinery. Ischemia in duration of 15 min and consequent 1, 3 and 24 hours of reperfusion leads to the inhibition of COX activity to 90.3, 80.3, 81.9 and 83.5% of control, respectively; Rattus norvegicus [Racay 2008]
- CCO activity, the content of the mitochondrial-encoded CCO subunit 1 (COX1), and the content of the nuclear-encoded subunit COX4 in cardiac mitochondria are reduced in 21-d-old offspring of Cu-deficient dams. COX1 content is normal in 21-d-old cross-fostered offspring of Cu-deficient dams, but CCO activity and COX4 are reduced; Rattus norvegicus [Johnson 2008]
- Inactivation of the Aa3 oxidase lead to a 50% reduction in N,N,N',N'-tetramethyl-1,4-benzenediamine (TMPD)-dependent oxidase activity (electron donor specific for cytochrome c-dependent oxidases). Lack of the Cbb3-2 oxidase lead to 65% reduction.; In cells growing exponentially under high oxygen tension (100% air saturation), the absence of ANR lead to a 20fold decrease in mRNA levels of the Cbb3-1 oxidase gene, a decrease that is 10-fold lower than that observed in cells growing exponentially in shaken flasks, and 35-fold lower than in cells entering the stationary phase. When cells are grown under limiting oxygen supply (40% air saturation), the absence of ANR lead to a over 500fold decrease in the mRNA levels of the Cbb3-1 oxidase gene; Under aerobic conditions, inactivation of transcriptional activator gene ANR lead to a significant decrease (more than 230fold) of the mRNA corresponding to the Cbb3-1 oxidase, but have little effect on the other analysed terminal oxidases Cbb3-2 and Aa3.; Pseudomonas putida [Ugidos 2008]
- after 30 min of ischemia and 120 min of reperfusion, total COI levels decrease in the left ventricular regions at risk by 72%. Subunit Va is also downregulated by 42% following prolonged ischemia-reperfusion in the left ventricular regions at risk. Cardiac ischemic preconditioning administered before ischemia-reperfusion reduces the loss of COI approximately 30% and prevents COVa losses completely. No losses in subunits Vb and VIIa following ischemia-reperfusion alone, but significant losses occur when cardiac ischemic preconditioning is administered before prolonged ischemia-reperfusion. Delivery of a cell-permeable PKC-epsilon translocation inhibitor to isolated rat hearts before prolonged ischemia-reperfusion dramatically increases COI loss; Rattus norvegicus [Yu 2008]
- cAMP-dependent tyrosine phosphorylation of subunit I inhibits cytochrome c oxidase activity; Bos taurus [Lee 2005]
- enzyme activity decreases only at the late stage of diabetes which is not normalized by insulin treatment. Activity at room temperature (25°C) as well as at physiological temperature (37°C) is not affected by the diabetic state. At the late stage of diabetes the activity at 37°C decreases by 22%; Rattus norvegicus [Katyare 2008]
- ethanol withdrawal decreases the activity of total COX, COX I, and COX IV. Estrogen treatment (17beta-estradiol) prevents the effects of withdrawal on the activities of total COX and COX IV but not COX I. Neither withdrawal nor 17beta-estradiol alter the protein levels of the subunits; Rattus norvegicus [Jung 2007]
- high percentage levels of mutated mitochondrial DNA are associated with a dramatic reduction in wild-type levels and COX deficiency. For the m.3243ArG mutation, a superabundance of wild-type mitochondrial DNA is found in many muscle-fiber sections with negligible COX activity; Homo sapiens [Durham 2007]
- import of COX19 is not inhibited by the ionophore valinomycin indicating that an electrical membrane potential is not required; Arabidopsis thaliana [Attallah 2007]
- incubation of the isolated enzyme with protein kinase A, cAMP, and ATP results in serine and threonine phosphorylation of CcO subunit I, which is correlated with sigmoidal inhibition kinetics in the presence of ATP; Bos taurus [Helling 2008]
- is competitively inhibited early in sepsis and progresses, becoming noncompetitive during the late phase. Exogenous cytochrome c can overcome this myocardial CcOX competitive inhibition. Cecal ligation and puncture inhibit CcOX at 48 h in saline-injected mice. However, cytochrome c injection abrogates this inhibition and restores CcOX kinetic activity to sham values at 48 h; Mus musculus [Piel 2008]
- knocked down frataxin in oligodendroglioma cells using siRNA produces significant defects in the activity of cytochrome oxidase. Exogenous hemin produces a significant rescue of cytochrome oxidase activity; Homo sapiens [Napoli 2007]
- not inhibited by Triton X-100 up to a concentration of 2%; Cereibacter sphaeroides [Azzi 1986]
- rapid isolation of mitochondria from rat heart in the presence of various protein phosphatase inhibitors (in the presence of 25 mM NaF, 5 mM sodium vanadate, 10 nM okadaic acid, 2 mM EGTA, and 0.2% bovine serum albumin) results in CcO kinetics with allosteric ATP-inhibition and phosphorylation of subunit I at serine, threonine, and tyrosine; Rattus norvegicus [Helling 2008]
- rats exposed to a GSM signal at 6W/Kg show decreased CO activity in some areas of the prefrontal and frontal cortex (infralimbic cortex, prelimbic cortex, primary motor cortex, secondary motor cortex, anterior cingulate cortex areas 1 and 2), the septum (dorsal and ventral parts of the lateral septal nucleus), the hippocampus (dorsal field CA1, CA2 and CA3 of the hippocampus and dental gyrus) and the posterior cortex (retrosplenial agranular cortex, primary and secondary visual cortex, perirhinal cortex and lateral entorhinal cortex). Exposure to GSM at 1.5W/Kg does not affect brain activity; Rattus norvegicus [Ammari 2008]
- the enzyme is resistant to specific inhibitors of copper-containing oxidases, such as NaN3 and NaF; Streptomyces viridochromogenes [Trubitsina 2015]
- ursodeoxycholateand glycochenodeoxycholate have no observable effect on enzyme activity; Cereibacter sphaeroides [Hiser 2013]
- 4-hydroxynonenal (time- and concentration-dependent inhibition of cytochrome c oxidase activity. Superoxide dismutase and catalase and the HO radical scavenger mannitol partially prevent inhibition of cytochrome c oxidase activity); Rattus norvegicus [Kaplan 2007]
- aluminium phosphite (decrease in catalytic efficiency of active enzyme molecules on treatment with aluminium phosphide); Rattus norvegicus [Dua 2004]
- amyloid beta1-42 (synthetic peptide, dimeric amyloid beta specifically inhibits the cytochrome-c oxidase dependent on presence of Cu2+ and specific ageing of the amyloid beta1-42 solution); Homo sapiens [Crouch 2005]
- ATP (ATP inhibition occurs under uncoupled conditions (in the presence of carbonly cyanide m-chlorophenyl hydrazine) when the classical respiratory control is absent. High ATP/ADP ratios in the matrix as well as in the cytosolic space are required for full ATP inhibition of the enzyme); Rattus norvegicus [Ramzan 2017]
- ATP (the ATP-inhibition of CcO is only effective at very high ATP/ADP ratios (above 50) in the mitochondrial matrix or at low concentrations of ferrocytochrome c); Bos taurus, Rattus norvegicus [Ramzan 2010]
- azide; Bos taurus, Synechococcus elongatus PCC 7942 = FACHB-805, Trichormus variabilis [Nicholls 1974, Peschek 1989, Wastyn 1988]
- azide (0.007 mM, 50% inhibition, 1 mM, complete inhibition); Rhodopseudomonas palustris [King 1976]
- azide (0.014 mM, 50% inhibition of tuna cytochrome c oxidation); Starkeya novella [Yamanaka 1980]
- azide (0.08 mM, 50% inhibition); Geobacillus stearothermophilus, Bacillus subtilis [De Vrij 1989, De Vrij 1986, De Vrij 1983]
- azide (0.1 mM, 50% inhibition); Cereibacter sphaeroides [Azzi 1986, Gennis 1982]
- azide (0.11 mM, 50% inhibition, 10 mM, complete inhibition); Thermus thermophilus [Hon-nami 1980]
- azide (1 mM, 50% inhibition of horse cytochrome c oxidation, 0.85 mM, 50% inhibition of horse cytochrome c oxidation in the presence of cardiolipin, 6.5 mM, 50% inhibition of Candida krusei cytochrome c oxidation, 1.5 mM, 50% inhibition of Nitrosomonas europaea cytochrome c oxidation); Nitrosomonas europaea [Yamazaki 1985]
- azide (1 mM, 60% inhibition); Bacillus sp. PS3 [Sone 1979]
- azide (heme-binding inhibitor, noncompetitive vs. O2 and cytochrome c); eukaryota [Nicholls 1974]
- azide (uncompetitive inhibitor, inhibits the oxidase activity both in hypoxia and normoxia); Rattus norvegicus [Jekabsone 2007]
- bilirubin (0.05 mM serum unconjugated bilirubin rapidly and selectively inhibits cytochrome c oxidase activity. Pre-treatment of neurons with 0.05 mM glycoursodeoxycholic acid prior to exposure to serum unconjugated bilirubin prevents inhibition of cytrochrome c oxidase activity); Rattus norvegicus [Vaz 2010]
- C12E8; Cereibacter sphaeroides [Hiser 2013]
- cadmium; Cereibacter sphaeroides [Qin 2007]
- chenodeoxycholate; Cereibacter sphaeroides [Hiser 2013]
- CHOBIMALT; Cereibacter sphaeroides [Hiser 2013]
- cholate; Cereibacter sphaeroides [Hiser 2013]
- Cl- (80 mM, complete inhibition); Synechococcus elongatus PCC 7942 = FACHB-805 [Peschek 1989]
- CN-; Bos taurus, eukaryota, Leptolyngbya foveolarum, Leptolyngbya boryana, Synechococcus elongatus PCC 7942 = FACHB-805, Synechocystis sp., Trichormus variabilis, Erythrobacter longus, Micrococcus luteus, Helicobacter pylori, Homo sapiens [Nicholls 1974, Wharton 1973, Malmström 1990a, Häfele 1989, Peschek 1988, Häfele 1988, Fukumori 1987, Artzabatov 1987, Tsukita 1999, Murray 2007, Muramoto 2010]
- CN- (0.0001 mM, 50% inhibition); Geobacillus stearothermophilus [De Vrij 1989]
- CN- (0.0005 mM, 50% inhibition); Rhodopseudomonas palustris [King 1976]
- CN- (0.001 mM, 50% inhibition); Bacillus subtilis, Nitrobacter winogradskyi [De Vrij 1986, De Vrij 1983, Yamanaka 1981]
- CN- (0.001 mM, 59% inhibition); Micrococcus luteus [Heinz 1994]
- CN- (0.0012 mM, complete inhibition); Synechococcus elongatus PCC 7942 = FACHB-805, Trichormus variabilis [Peschek 1989, Wastyn 1988]
- CN- (0.0013 mM, 50% inhibition); Cereibacter sphaeroides [Azzi 1986, Gennis 1982]
- CN- (0.0013 mM, 50% inhibition, 1 mM, complete inhibition); Thermus thermophilus [Hon-nami 1980]

References:
[Ludwig 1987] Ludwig, B. Cytochrome c oxidase in prokaryotes (1987), FEMS Microbiol. Rev., 46, 41-56.
[Nicholls 1974] Nicholls, P.; Chance, B. Cytochrome c oxidase (1974), Mol. Mech. Oxygen Activ. (Hayaishi, O., ed.) Academic Press, New York, , 479-534.
[Wharton 1973] Wharton, D.C. Cytochrome oxidase (1973), Inorg. Biochem., 2, 955-987.
[Malmström 1990a] Malmström, B.G. Cytochrome oxidase: some unsolved problems and controversial issues (1990), Arch. Biochem. Biophys., 280, 233-241.
[Häfele 1989] Häfele, U.; Scherer, S.; Böger, P. Cytochrome c oxidase of the cyanobacterium Phormidium foveolarum (1989), Z. Naturforsch. C, 44, 378-383.
[Yamanaka 1988] Yamanaka, T.; Fukumori, Y. The nitrite oxidizing system of Nitrobacter winogradskyi (1988), FEMS Microbiol. Rev., 54, 259-270.
[Peschek 1988] Peschek, G.A.; Molitor, V.; Trnka, M.; Wastyn, M.; Erber, W. Characterization of cytochrome-c oxidase in isolated and purified plasma and thylakoid membranes from cyanobacteria (1988), Methods Enzymol., 167, 437-449.
[Peschek 1989] Peschek, G.A.; Wastyn, M.; Trnka, M.; Molitor, V.; Fry, I.V.; Packer, L. Characterization of the cytochrome c oxidase in isolated and purified plasma membranes from the cyanobacterium Anacystis nidulans (1989), Biochemistry, 28, 3057-3063.
[Numata 1989] Numata, M.; Yamazaki, T.; Fukumori, Y.; Yamanaka, T. Some properties of Nitrosomonas europaea cytochrome c oxidase (aa3-type) which lacks CuA (1989), J. Biochem., 105, 245-248.
[De Vrij 1989] De Vrij, W.; Heyne, R.I.; Konings, W.N. Characterization and application of a thermostable primary transport system: cytochrome c oxidase from Bacillus stearothermophilus (1989), Eur. J. Biochem., 178, 763-770.
[Wastyn 1988] Wastyn, M.; Achatz, A.; Molitor, V.; Peschek, G.A. Respiratory activities and aa3-type cytochrome oxidase in plasma and thylakoid membranes from vegetative cells and heterocysts of the cyanobacterium Anabaena ATCC 29413 (1988), Biochim. Biophys. Acta, 935, 217-224.
[Häfele 1988] Häfele, U.; Scherer, S.; Böger, P. Cytochrome aa3 from heterocysts of the cyanobacterium Anabaena variabilis: isolation and spectral characterization (1988), Biochim. Biophys. Acta, 934, 186-190.
[Fee 1986] Fee, J.A.; Kuila, D.; Mather, M.W.; Yoshida, T. Respiratory proteins from extremely thermophilic, aerobic bacteria (1986), Biochim. Biophys. Acta, 853, 153-185.
[Yamazaki 1988] Yamazaki, T.; Fukumori, Y.; Yamanaka, T. Catalytic properties of cytochrome c oxidase purified from Nitrosomonas europaea (1988), J. Biochem., 103, 499-503.
[Fukumori 1987] Fukumori, Y.; Watanabe, K.; Yamanaka, T. Cytochrome aa3 from the aerobic photoheterotroph Erythrobacter longus: purification, and enzymatic and molecular features (1987), J. Biochem., 102, 777-784.
[Artzabatov 1987] Artzabatov, V.; Muller, M.; Azzi, A. Isolation and partial characterization of the cytochrome c oxidase of Micrococcus luteus (lysodeikticus) (1987), Arch. Biochem. Biophys., 257, 476-480.
[De Vrij 1986] De Vrij, W.; Poolman, B.; Konings, W.N.; Azzi, A. Purification, enzymatic properties, and reconstitution of cytochrome-c oxidase from Bacillus subtilis (1986), Methods Enzymol., 126, 159-173.
[Azzi 1986] Azzi, A.; Gennis, R.B. Purification of the aa3-type cytochrome-c oxidase from Rhodopseudomonas sphaeroides (1986), Methods Enzymol., 126, 138-145.
[Yamazaki 1985] Yamazaki, T.; Fukumori, Y.; Yamanaka, T. Cytochrome a1 of Nitrosomonas europaea resemble aa3-type cytochrome c oxidase in many respects (1985), Biochim. Biophys. Acta, 810, 174-183.
[Hon-nami 1984] Hon-nami, K.; Oshima, T. Purification and characterization of cytochrome c oxidase from Thermus thermophilus HB8 (1984), Biochemistry, 23, 454-460.
[De Vrij 1983] De Vrij, W.; Azzi, A.; Konings, W.N. Structural and functional properties of cytochrome c oxidase from Bacillus subtilis W23 (1983), Eur. J. Biochem., 131, 97-103.
[Sone 1982] Sone, N.; Yanagita, Y. A cytochrome aa3-type terminal oxidase of a thermophilic bacterium. Purification, properties and proton pumping (1982), Biochim. Biophys. Acta, 682, 216-226.
[Gennis 1982] Gennis, R.B.; Casey, R.P.; Azzi, A.; Ludwig, B. Purification and characterization of the cytochrome c oxidase from Rhodopseudomonas sphaeroides (1982), Eur. J. Biochem., 125, 189-195.
[Yamanaka 1981] Yamanaka, T.; Kamita, Y.; Fukumori, Y. Molecular and enzymatic properties of cytochrome aa3-type terminal oxidase derived from Nitrobacter agilis (1981), J. Biochem., 89, 265-273.
[Yamanaka 1980] Yamanaka, T.; Fujii, K. Cytochrome a-type terminal oxidase derived from Thiobacillus novellus. Molecular and enzymatic properties (1980), Biochim. Biophys. Acta, 591, 53-62.
[Hon-nami 1980] Hon-nami, K.; Oshima, T. Cytochrome oxidase from an extreme thermophile. Thermus thermophilus HB8 (1980), Biochem. Biophys. Res. Commun., 92, 1023-1029.
[Sone 1979] Sone, N.; Ohyana, T.; Kagawa, Y. Thermostable single-band cytochrome oxidase (1979), FEBS Lett., 106, 39-42.
[Rascati 1979] Rascati, R.J.; Parsons, P. Purification and characterization of cytochrome c oxidase from rat liver mitochondria (1979), J. Biol. Chem., 254, 1586-1593.
[Höchli 1978] Höchli, L.; Hackenbrock, C.R. Cytochrome c oxidase from rat liver mitochondria: purification and characterization (1978), Biochemistry, 17, 3712-3719.
[Maeshima 1978] Maeshima, M.; Asahi, T. Purification and characterization of sweet potato cytochrome c oxidase (1978), Arch. Biochem. Biophys., 187, 423-430.
[King 1976] King, M.T.; Drews, G. Isolation and partial characterization of the cytochrome oxidase from Rhodopseudomonas palustris (1976), Eur. J. Biochem., 68, 5-12.
[Heinz 1994] Heinz, G.; Dose, K.; Nawroth, T. Purification of a cytochrome aa3 terminal oxidase from protoplast membrane vesicles of Micrococcus luteus (1994), FEMS Microbiol. Lett., 124, 173-178.
[Lee 1995] Lee, J.Y.; Lee, S.J. Enzymic properties of cytochrome oxidase from bovine heart and rat tissues (1995), J. Biochem. Mol. Biol., 28, 254-260.
[Tsukita 1999] Tsukita, S.; Koyanagi, S.; Nagata, K.; Koizuka, H.; Akashi, H.; Shimoyama, T.; Tamura, T.; Sone, N. Characterization of a cb-type cytochrome c oxidase from Helicobacter pylori (1999), J. Biochem., 125, 194-201.
[Jeannine Lincoln 2003] Jeannine Lincoln, A.; Donat, N.; Palmer, G.; Prochaska, L.J. Site-specific antibodies against hydrophilic domains of subunit III of bovine heart cytochrome c oxidase affect enzyme function (2003), Arch. Biochem. Biophys., 416, 81-91.
[Kako 2004] Kako, K.; Takehara, A.; Arai, H.; Onodera, T.; Takahashi, Y.; Hanagata, H.; Ogra, Y.; Takagi, H.; Kodama, H.; Suzuki, K.T.; Munekata, E.; Fukamizu, A. A selective requirement for copper-dependent activation of cytochrome c oxidase by Cox17p (2004), Biochem. Biophys. Res. Commun., 324, 1379-1385.
[Dua 2004] Dua, R.; Gill, K.D. Effect of aluminium phosphide exposure on kinetic properties of cytochrome oxidase and mitochondrial energy metabolism in rat brain (2004), Biochim. Biophys. Acta, 1674, 4-11.
[Lee 2005] Lee, I.; Salomon, A.R.; Ficarro, S.; Mathes, I.; Lottspeich, F.; Grossman, L.; Hüttemann, M. cAMP-dependent tyrosine phosphorylation of subunit I inhibits cytochrome c oxidase activity (2005), J. Biol. Chem., 280, 6094-6110.
[Takahashi 2002] Takahashi, Y.; Kako, K.; Kashiwabara, S.; Takehara, A.; Inada, Y.; Arai, H.; Nakada, K.; Kodama, H.; Hayashi, J.; Baba, T.; Munekata, E. Mammalian copper chaperone Cox17p has an essential role in activation of cytochrome C oxidase and embryonic development (2002), Mol. Cell. Biol., 22, 7614-7621.
[Campian 2007] Campian, J.L.; Gao, X.; Qian, M.; Eaton, J.W. Cytochrome C oxidase activity and oxygen tolerance (2007), J. Biol. Chem., 282, 12430-12438.
[Crouch 2005] Crouch, P.J.; Blake, R.; Duce, J.A.; Ciccotosto, G.D.; Li, Q.X.; Barnham, K.J.; Curtain, C.C.; Cherny, R.A.; Cappai, R.; Dyrks, T.; Masters, C.L.; Trounce, I.A. Copper-dependent inhibition of human cytochrome c oxidase by a dimeric conformer of amyloid-beta1-42 (2005), J. Neurosci., 25, 672-679.
[Victor 2007] Victor, E.G.; Zanette, F.; Aguiar, M.R.; Aguiar, C.S.; Cardoso, D.C.; Cristiano, M.P.; Streck, E.L.; Paula, M.M. Effect of ruthenium complexes on the activities of succinate dehydrogenase and cytochrome oxidase (2007), Chem. Biol. Interact., 170, 59-66.
[Streck 2007] Streck, E.L.; Rezin, G.T.; Barbosa, L.M.; Assis, L.C.; Grandi, E.; Quevedo, J. Effect of antipsychotics on succinate dehydrogenase and cytochrome oxidase activities in rat brain (2007), Naunyn Schmiedebergs Arch. Pharmacol., 376, 127-133.
[Durham 2007] Durham, S.E.; Samuels, D.C.; Cree, L.M.; Chinnery, P.F. Normal levels of wild-type mitochondrial DNA maintain cytochrome c oxidase activity for two pathogenic mitochondrial DNA mutations but not for m.3243A-->G (2007), Am. J. Hum. Genet., 81, 189-195.
[Guo 2007] Guo, D.; Nguyen, T.; Ogbi, M.; Tawfik, H.; Ma, G.; Yu, Q.; Caldwell, R.W.; Johnson, J.A. Protein kinase C-epsilon coimmunoprecipitates with cytochrome oxidase subunit IV and is associated with improved cytochrome-c oxidase activity and cardioprotection (2007), Am. J. Physiol. Heart Circ. Physiol., 293, H2219-H2230.
[Yu 2008] Yu, Q.; Nguyen, T.; Ogbi, M.; Caldwell, R.W.; Johnson, J.A. Differential loss of cytochrome-c oxidase subunits in ischemia-reperfusion injury: exacerbation of COI subunit loss by PKC-epsilon inhibition (2008), Am. J. Physiol. Heart Circ. Physiol., 294, H2637-H2645.
[Qin 2007] Qin, L.; Mills, D.A.; Hiser, C.; Murphree, A.; Garavito, R.M.; Ferguson-Miller, S.; Hosler, J. Crystallographic location and mutational analysis of Zn and Cd inhibitory sites and role of lipidic carboxylates in rescuing proton path mutants in cytochrome c oxidase (2007), Biochemistry, 46, 6239-6248.
[Vygodina 2007] Vygodina, T.V.; Konstantinov, A.A. Peroxidase activity of mitochondrial cytochrome c oxidase (2007), Biochemistry (Moscow), 72, 1056-1064.
[Pilet 2007] Pilet, E.; Nitschke, W.; Liebl, U.; Vos, M.H. Accommodation of NO in the active site of mammalian and bacterial cytochrome c oxidase aa3 (2007), Biochim. Biophys. Acta, 1767, 387-392.
[Napoli 2007] Napoli, E.; Morin, D.; Bernhardt, R.; Buckpitt, A.; Cortopassi, G. Hemin rescues adrenodoxin, heme a and cytochrome oxidase activity in frataxin-deficient oligodendroglioma cells (2007), Biochim. Biophys. Acta, 1772, 773-780.
[Murray 2007] Murray, J.; Schilling, B.; Row, R.H.; Yoo, C.B.; Gibson, B.W.; Marusich, M.F.; Capaldi, R.A. Small-scale immunopurification of cytochrome c oxidase for a high-throughput multiplexing analysis of enzyme activity and amount (2007), Biotechnol. Appl. Biochem., 48, 167-178.
[White 2007] White, K.N.; Sen, I.; Szundi, I.; Landaverry, Y.R.; Bria, L.E.; Konopelski, J.P.; Olmstead, M.M.; Einarsdottir, O. Synthesis and structural characterization of cross-linked histidine-phenol Cu(ii) complexes as cytochrome c oxidase active site models (2007), Chem. Commun. (Camb. ), 21, 3252-3254.
[Liu 2007] Liu, J.G.; Naruta, Y.; Tani, F. Synthetic models of the active site of cytochrome C oxidase: influence of tridentate or tetradentate copper chelates bearing a His--Tyr linkage mimic on dioxygen adduct formation by heme/Cu complexes (2007), Chemistry, 13, 6365-6378.
[Ugidos 2008] Ugidos, A.; Morales, G.; Rial, E.; Williams, H.D.; Rojo, F. The coordinate regulation of multiple terminal oxidases by the Pseudomonas putida ANR global regulator (2008), Environ. Microbiol., 10, 1690-1702.
[Meissner 2007] Meissner, W.; Guigoni, C.; Cirilli, L.; Garret, M.; Bioulac, B.H.; Gross, C.E.; Bezard, E.; Benazzouz, A. Impact of chronic subthalamic high-frequency stimulation on metabolic basal ganglia activity: a 2-deoxyglucose uptake and cytochrome oxidase mRNA study in a macaque model of Parkinsons disease (2007), Eur. J. Neurosci., 25, 1492-1500.
[Barnett 2008] Barnett, M.; Lin, D.; Akoyev, V.; Willard, L.; Takemoto, D. Protein kinase C epsilon activates lens mitochondrial cytochrome c oxidase subunit IV during hypoxia (2008), Exp. Eye Res., 86, 226-234.
[Luques 2007] Luques, L.; Shoham, S.; Weinstock, M. Chronic brain cytochrome oxidase inhibition selectively alters hippocampal cholinergic innervation and impairs memory: prevention by ladostigil (2007), Exp. Neurol., 206, 209-219.
[Fontanesi 2008] Fontanesi, F.; Jin, C.; Tzagoloff, A.; Barrientos, A. Transcriptional activators HAP/NF-Y rescue a cytochrome c oxidase defect in yeast and human cells (2008), Hum. Mol. Genet., 17, 775-788.
[Jekabsone 2007] Jekabsone, A.; Neher, J.J.; Borutaite, V.; Brown, G.C. Nitric oxide from neuronal nitric oxide synthase sensitises neurons to hypoxia-induced death via competitive inhibition of cytochrome oxidase (2007), J. Neurochem., 103, 346-356.
[Johnson 2008] Johnson, W.T.; Anderson, C.M. Cardiac cytochrome C oxidase activity and contents of subunits 1 and 4 are altered in offspring by low prenatal copper intake by rat dams (2008), J. Nutr., 138, 1269-1273.
[Helling 2008] Helling, S.; Vogt, S.; Rhiel, A.; Ramzan, R.; Wen, L.; Marcus, K.; Kadenbach, B. Phosphorylation and kinetics of mammalian cytochrome c oxidase (2008), Mol. Cell. Proteomics, 7, 1714-1724.
[Jones 2008] Jones, F.S.; Jing, J.; Stonehouse, A.H.; Stevens, A.; Edelman, G.M. Caffeine stimulates cytochrome oxidase expression and activity in the striatum in a sexually dimorphic manner (2008), Mol. Pharmacol., 74, 673-684.
[Katyare 2008] Katyare, S.S.; Patel, S.P.; Modi, H.R. Diabetic modulation of the temperature kinetics properties of cytochrome oxidase activity in rat brain mitochondria (2008), Neurochem. Res., 33, 422-429.
[Jung 2007] Jung, M.E.; Agarwal, R.; Simpkins, J.W. Ethanol withdrawal posttranslationally decreases the activity of cytochrome c oxidase in an estrogen reversible manner (2007), Neurosci. Lett., 416, 160-164.
[Racay 2008] Racay, P.; Tatarkova, Z.; Drgova, A.; Kaplan, P.; Dobrota, D. Ischemia-reperfusion induces inhibition of mitochondrial protein synthesis and cytochrome C oxidase activity in rat hippocampus (2008), Physiol. Res., 58, 127-138.
[Attallah 2007] Attallah, C.V.; Welchen, E.; Pujol, C.; Bonnard, G.; Gonzalez, D.H. Characterization of Arabidopsis thaliana genes encoding functional homologues of the yeast metal chaperone Cox19p, involved in cytochrome c oxidase biogenesis (2007), Plant Mol. Biol., 65, 343-355.
[Kaplan 2007] Kaplan, P.; Tatarkova, Z.; Racay, P.; Lehotsky, J.; Pavlikova, M.; Dobrota, D. Oxidative modifications of cardiac mitochondria and inhibition of cytochrome c oxidase activity by 4-hydroxynonenal (2007), Redox Rep., 12, 211-218.
[Piel 2008] Piel, D.A.; Deutschman, C.S.; Levy, R.J. Exogenous cytochrome C restores myocardial cytochrome oxidase activity into the late phase of sepsis (2008), Shock, 29, 612-616.
[Ammari 2008] Ammari, M.; Lecomte, A.; Sakly, M.; Abdelmelek, H.; de-Seze, R. Exposure to GSM 900 MHz electromagnetic fields affects cerebral cytochrome c oxidase activity (2008), Toxicology, 250, 70-74.
[Bundschuh 2009] Bundschuh, F.A.; Hannappel, A.; Anderka, O.; Ludwig, B. Surf1, associated with Leigh syndrome in humans, is a heme-binding protein in bacterial oxidase biogenesis (2009), J. Biol. Chem., 284, 25735-25741.
[Chowanadisai 2010] Chowanadisai, W.; Bauerly, K.A.; Tchaparian, E.; Wong, A.; Cortopassi, G.A.; Rucker, R.B. Pyrroloquinoline quinone stimulates mitochondrial biogenesis through CREB phosphorylation and increased PGC-1{alpha} expression (2010), J. Biol. Chem., 285, 142-152.
[Ramzan 2010] Ramzan, R.; Staniek, K.; Kadenbach, B.; Vogt, S. Mitochondrial respiration and membrane potential are regulated by the allosteric ATP-inhibition of cytochrome c oxidase (2010), Biochim. Biophys. Acta, 1797, 1672-1680.
[Vaz 2010] Vaz, A.R.; Delgado-Esteban, M.; Brito, M.A.; Bolanos, J.P.; Brites, D.; Almeida, A. Bilirubin selectively inhibits cytochrome c oxidase activity and induces apoptosis in immature cortical neurons: assessment of the protective effects of glycoursodeoxycholic acid (2010), J. Neurochem., 112, 56-65.
[Muramoto 2010] Muramoto, K.; Ohta, K.; Shinzawa-Itoh, K.; Kanda, K.; Taniguchi, M.; Nabekura, H.; Yamashita, E.; Tsukihara, T.; Yoshikawa, S. Bovine cytochrome c oxidase structures enable O2 reduction with minimization of reactive oxygens and provide a proton-pumping gate (2010), Proc. Natl. Acad. Sci. USA, 107, 7740-7745.
[Hiser 2013] Hiser, C.; Buhrow, L.; Liu, J.; Kuhn, L.; Ferguson-Miller, S. A conserved amphipathic ligand binding region influences K-path-dependent activity of cytochrome C oxidase (2013), Biochemistry, 52, 1385-1396 .
[Trubitsina 2015] Trubitsina, L.I.; Tishchenko, S.V.; Gabdulkhakov, A.G.; Lisov, A.V.; Zakharova, M.V.; Leontievsky, A.A. Structural and functional characterization of two-domain laccase from Streptomyces viridochromogenes (2015), Biochimie, 112, 151-159 .
[Ramzan 2017] Ramzan, R.; Schaper, A.K.; Weber, P.; Rhiel, A.; Siddiq, M.S.; Vogt, S. Mitochondrial cytochrome c oxidase is inhibited by ATP only at very high ATP/ADP ratios (2017), Biol. Chem., 398, 737-750 .
[Kaur 2019] Kaur, H.; Singh, P. Rationally designed molecules for resurgence of cyanide mitigated cytochrome c oxidase activity (2019), Bioorg. Chem., 82, 229-240 .